Organism: Agrobacterium fabrum (strain C58 / ATCC 33970) (Agrobacterium tumefaciens (strain C58))

Sub-pathway: menaquinol from 1,4-dihydroxy-2-naphthoate
Step 2 of 2: Ubiquinone/menaquinone biosynthesis C-methyltransferase UbiE, gene ubiE (Atu0320), UniProt Q8UIH5, EC 2.1.1.163, 2.1.1.201
  a 2-demethylmenaquinol + S-adenosyl-L-methionine = a menaquinol + S-adenosyl-L-homocysteine + H(+) [RHEA:42640]
  a 2-methoxy-6-(all-trans-polyprenyl)benzene-1,4-diol + S-adenosyl-L-methionine = a 5-methoxy-2-methyl-3-(all-trans-polyprenyl)benzene-1,4-diol + S-adenosyl-L-homocysteine + H(+) [RHEA:28286]
  Function: Methyltransferase required for the conversion of demethylmenaquinol (DMKH2) to menaquinol (MKH2) and the conversion of 2-polyprenyl-6-methoxy-1,4-benzoquinol (DDMQH2) to 2-polyprenyl-3-methyl-6-methoxy-1,4-benzoquinol (DMQH2).
  Evidence for the pathway: by sequence model

Pathway: menaquinone biosynthesis (quinol/quinone metabolism) in Agrobacterium fabrum (strain C58 / ATCC 33970) (Agrobacterium tumefaciens (strain C58)).
